A glycan

Properties
* Mass: 1552.5
* Composition: (Gal)3 (GalNAc)1 (GlcNAc)2 (LFuc)3

This glycan is (Gal)3 (GalNAc)1 (GlcNAc)2 (LFuc)3.
KEGG glycan G05014

Cross-references
* CCSD
* GlyTouCan: G36046VV
* JCGGDB: JCGG-STR011354
